A KEGG ortholog group

## Reactions catalysed
* 3 S-Adenosyl-L-methionine + Ornithine lipid <=> 3 S-Adenosyl-L-homocysteine + N,N,N-Trimethylornithine lipid (R11797)
* S-Adenosyl-L-methionine + Ornithine lipid <=> S-Adenosyl-L-homocysteine + N-Methylornithine lipid (R11798)
* S-Adenosyl-L-methionine + N-Methylornithine lipid <=> S-Adenosyl-L-homocysteine + N,N-Dimethylornithine lipid (R11799)
* S-Adenosyl-L-methionine + N,N-Dimethylornithine lipid <=> S-Adenosyl-L-homocysteine + N,N,N-Trimethylornithine lipid (R11800)

## Functional classification
* KEGG Orthology (KO) > Not Included in Pathway or Brite > Unclassified: metabolism > Enzymes with EC numbers
* Enzymes > 2. Transferases > 2.1  Transferring one-carbon groups > 2.1.1  Methyltransferases > 2.1.1.344  this ortholog

This ortholog is ornithine lipid N-methyltransferase.
KEGG ortholog K22309
Symbol: olsG
EC: 2.1.1.344

## References
* Escobedo-Hinojosa WI et al. OlsG (Sinac_1600) Is an Ornithine Lipid N-Methyltransferase from the Planctomycete Singulisphaera acidiphila. J Biol Chem 290:15102-11 (2015) doi:10.1074/jbc.M115.639575
